Olfr1359 (MGI:MGI:3031193)
Organism: Mus musculus
Type: Gene Ontology causal activity model

Annotated activities:
- Or2b2 acts causally upstream of or within G protein-coupled receptor signaling pathway [sequence orthology: PMID 14611657]
- Or2b2 acts causally upstream of or within sensory perception of smell [sequence orthology: PMID 14611657]
- Or2b2 has olfactory receptor activity [sequence orthology: PMID 14611657]
Other statements:
- Or2b2 (located in membrane) [sequence orthology: PMID 14611657]